MNXR194707: reaction in the MetaNetX namespace

Reaction: S-adenosyl-L-homocysteine (MNXM1102167) + N(6),N(6),N(6)-trimethyl-L-lysyl(37)-[histone H3] (MNXM1135075) = N(6),N(6)-dimethyl-L-lysyl(37)-[histone H3] (MNXM1135074) + S-adenosyl-L-methionine (MNXM1363767)
Not balanced or not checked.
Compounds:
- S-adenosyl-L-homocysteine (MNXM1102167; chebi:57856), C14H20N6O5S, charge 0, SMILES NC1=NC=NC2=C1N=CN2[C@@H]1O[C@H](CSCC[C@H]([NH3+])C(=O)[O-])[C@@H](O)[C@H]1O
- N(6),N(6),N(6)-trimethyl-L-lysyl(37)-[histone H3] (MNXM1135075; rheaG:17192)
- N(6),N(6)-dimethyl-L-lysyl(37)-[histone H3] (MNXM1135074; rheaG:17191)
- S-adenosyl-L-methionine (MNXM1363767; chebi:59789), C15H23N6O5S, charge 1, SMILES C[S+](CC[C@H]([NH3+])C(=O)[O-])C[C@H]1O[C@@H](N2C=NC3=C2N=CN=C3N)[C@H](O)[C@@H]1O

The same reaction in each source database:
- Rhea 67120: N(6),N(6)-dimethyl-L-lysyl(37)-[histone H3] + S-adenosyl-L-methionine = N(6),N(6),N(6)-trimethyl-L-lysyl(37)-[histone H3] + S-adenosyl-L-homocysteine + H(+)
